# piperoyl-CoA ligase
KEGG ortholog K28807
EC: 6.2.1.-
